Type: protein
Organism: Homo sapiens

Targets:
1. [this protein] up-regulates CLTC by binding. PMID 20639872
2. [this protein] up-regulates CLTCL1 by binding. PMID 20639872
3. [this protein] down-regulates the activity of RIPK2 by binding. PMID 33935757
4. [this protein] is a component of ATG12/5/16L1 (complex). PMID 18321988

Regulator: ATG16L1
Identifier: Q676U5
Protein name: Autophagy-related protein 16-1